ModelSEED model template for microbial. Each reaction is followed by the functional roles that bring it into a model.

(4E,6E)-1-(4-hydroxyphenyl)-7-phenylhepta-4,6-dien-3-one => 1-phenyl-7-(3,4-dihydroxyphenyl)-hepta-1,3-dien-5-one (rxn21578; gapfilling)
1H-Phenalen-1-one, 2-methoxy-9-phenyl- => 2-hydroxy-9-phenyl-phenalen-1-one (rxn21582; gapfilling)
Spermidine + 3 Feruloyl-CoA => 3 CoA + 3 H+ + N1,N5,N10-Triferuloyl spermidine (rxn21584; gapfilling)
3 O2 + N1,N5,N10-Triferuloyl spermidine + 3 Donor-H2 <=> 3 H2O + N1,N5,N10-Tri-(hydroxyferuloyl)-spermidine + 3 Acceptor (rxn21587; gapfilling)
S-Adenosyl-L-methionine + N1,N5,N10-Tri-(hydroxyferuloyl)-spermidine <=> S-Adenosyl-homocysteine + H+ + N',N''-bis(5-hydroxyferuloyl)-N'''-sinapoylspermidine (rxn21588; gapfilling)
Benzoyl-CoA + 2-phenylethanol => CoA + 2-phenylethyl benzoate (rxn21590; gapfilling)
S-Adenosyl-L-methionine + Cl- <=> S-Adenosyl-homocysteine + Methyl chloride (rxn21591; gapfilling)
S-Adenosyl-L-methionine + HBr <=> S-Adenosyl-homocysteine + Methyl bromide (rxn21592; gapfilling)
H2O + Benzyl benzoate <=> H+ + Benzoate + Phenylcarbinol (rxn21595; gapfilling)
H2O + DIACYLGLYCEROL-PYROPHOSPHATE <=> Phosphate + 2 H+ + L-PHOSPHATIDATE (rxn21600; gapfilling)
Neryl diphosphate => PPi + (+)-2-carene (rxn21605; gapfilling)
beta-D-Glucose 6-phosphate + Oxidized-Factor-F420 <=> 6-phospho-D-glucono-1-5-lactone + Reduced-Factor-F420 (rxn21606; gapfilling)
GlcNAc-(1->4)-MurNAc(oyl-L-Ala-gamma-D-iGln-L-Lys-D-Ala-D-Ala)-diphosphoundecaprenol + Charged-GLY-tRNAs <=> GlcNAc-(1->4)-MurNAc(oyl-L-Ala-gamma-D-iGln-L-Lys-(Gly)-D-Ala-D-Ala)-diphosphoundecaprenol + GLY-tRNAs (rxn21614; gapfilling)
GlcNAc-(1->4)-MurNAc(oyl-L-Ala-gamma-D-iGln-L-Lys-(Gly)-D-Ala-D-Ala)-diphosphoundecaprenol + 2 Charged-GLY-tRNAs <=> GlcNAc-(1->4)-MurNAc(oyl-L-Ala-gamma-D-iGln-L-Lys-(Gly)3-D-Ala-D-Ala)-diphosphoundecaprenol + 2 GLY-tRNAs (rxn21615; gapfilling)
GlcNAc-(1->4)-MurNAc(oyl-L-Ala-gamma-D-iGln-L-Lys-(Gly)3-D-Ala-D-Ala)-diphosphoundecaprenol + 2 Charged-GLY-tRNAs <=> GlcNAc-(1->4)-MurNAc(oyl-L-Ala-gamma-D-Glu-L-Lys-(Gly)5-D-Ala-D-Ala)-diphosphoundecaprenol + 2 GLY-tRNAs (rxn21616; gapfilling)
2 GlcNAc-(1->4)-MurNAc-pentapeptide-diphospho-decaprenol <=> H+ + (2Z,6Z,10Z,14Z,18Z,22Z,26Z,30Z,34E)-Decaprenyl diphosphate + [N-acetylglucosamine-N-acetylmuramoyl-L-alanyl-D-glutamyl-L-lysyl-D-alanyl-D-alanine]2 diphospho-decaprenyl (rxn21617; gapfilling)
L-Alanine + Glycerone-phosphate <=> Pyruvate + serinol phosphate (rxn21621; gapfilling)
H2O + serinol phosphate <=> Phosphate + 2-amino-1,3-propanediol (rxn21622; gapfilling)
N-acetylmuramoyl-L-alanyl-D-isoglutaminyl-N6-(L-alanyl)-L-lysyl-D-alanyl-D-alanine-diphosphoundecaprenyl-N-acetylglucosamine + Charged-ALA-tRNAs <=> ALA-tRNAs + UDP-N-acetylmuramoyl-L-alanyl-D-isglutaminyl-N6-(L-alanyl-L-alanyl)-L-lysyl-D-alanyl-D-alanine (rxn21623; gapfilling)
GlcNAc-(1->4)-MurNAc(oyl-L-Ala-gamma-D-iGln-L-Lys-D-Ala-D-Ala)-diphosphoundecaprenol + Charged-ALA-tRNAs <=> ALA-tRNAs + N-acetylmuramoyl-L-alanyl-D-isoglutaminyl-N6-(L-alanyl)-L-lysyl-D-alanyl-D-alanine-diphosphoundecaprenyl-N-acetylglucosamine (rxn21625; gapfilling)
H+ + UDP-N-acetylmuramoyl-L-alanyl-D-glutamyl-N6-(L-alanyl)-L-lysyl-D- alanyl-D-alanine + Charged-SER-tRNAs <=> UDP-N-acetylmuramoyl-L-alanyl-D-glutamyl-N6-(L-alanyl-L-seryl)-L-lysyl-D-alanyl-D-alanine + SER-tRNAs (rxn21626; gapfilling)
Cytochromes-C-Oxidized + POLYVINYL-ALCOHOL <=> 4 H+ + Cytochromes-C-Reduced + Oxidized-Polyvinyl-Alcohol (rxn21628; gapfilling)
O2 + 2-Oxoglutarate + HIF-Alpha <=> CO2 + Succinate + 4-hydroxy-L-proline-HIF-Alpha (rxn21632; gapfilling)
O2 + 2-Oxoglutarate + HIF-Alpha <=> CO2 + Succinate + 3-hydroxy-L-asparagine-HIF-Alpha (rxn21634; gapfilling)
L-Glutamine + ribose-5-phosphate + Glyceraldehyde3-phosphate => 3 H2O + Phosphate + Pyridoxal phosphate + L-Glutamate + H+ (rxn21635; conditional)
  requires: Pyridoxine biosynthesis glutamine amidotransferase, synthase subunit (EC 2.4.2.-) OR Pyridoxine biosynthesis glutamine amidotransferase, glutaminase subunit (EC 2.4.2.-)
NADPH + O2 + H+ + ddca => H2O + NADP + 12-Hydroxydodecanoic acid (rxn21636; gapfilling)
H2O2 + 2 H+ + HBr + RH <=> 2 H2O + Bromide (rxn21640; gapfilling)
2 Cytochromes-CL-Ox + Primary-Alcohols <=> 2 H+ + Aldehydes + 2 Cytochromes-CL-Red (rxn21641; gapfilling)
2 Cytochromes-C550-Ox + Primary-Alcohols <=> 2 H+ + Aldehydes + 2 Cytochromes-C550-Red (rxn21643; gapfilling)
Acceptor + D-Glucose <=> Gluconolactone + Donor-H2 (rxn21645; gapfilling)
Oxidized-Azurins + Primary-Alcohols <=> 2 H+ + Aldehydes + Reduced-Azurins (rxn21646; gapfilling)
NADH + O2 + H+ + ddca => H2O + NAD + 12-Hydroxydodecanoic acid (rxn21647; gapfilling)
H2O2 + 2 H+ + I- + RH <=> 2 H2O + Iodides (rxn21648; gapfilling)
ATP + NH3 + N-acetylmuramoyl-L-alanyl-D-isoglutaminyl-N-(beta-D-asparatyl)-L-lysyl-D-alanyl-D-alanine-diphosphoundecaprenyl-N-acetylglucosamine => PPi + AMP + H+ + N-acetylmuramoyl-L-alanyl-D-isoglutaminyl-N-(beta-D-asparaginyl)-L-lysyl-D-alanyl-D-alanine-diphosphoundecaprenyl-N-acetylglucosamine (rxn21649; gapfilling)
NADPH + O2 + H+ + ddca => H2O + NADP + omega-1 laurate (rxn21651; gapfilling)
Glucosyl-Ceramides <=> 2 H+ + Glucosyl-Cermaides (rxn21652; gapfilling)
ATP + D-Aspartate + GlcNAc-(1->4)-MurNAc(oyl-L-Ala-gamma-D-iGln-L-Lys-D-Ala-D-Ala)-diphosphoundecaprenol => ADP + Phosphate + H+ + N-acetylmuramoyl-L-alanyl-D-isoglutaminyl-N-(beta-D-asparatyl)-L-lysyl-D-alanyl-D-alanine-diphosphoundecaprenyl-N-acetylglucosamine (rxn21653; gapfilling)
ATP + D-Aspartate + GlcNAc-(1->4)-MurNAc(oyl-L-Ala-gamma-D-iGln-L-Lys-D-Ala)-diphosphoundecaprenol => ADP + Phosphate + H+ + N-acetylmuramoyl-L-alanyl-D-isoglutaminyl-N-(beta-D-asparatyl)-L-lysyl-D-alanine-diphosphoundecaprenyl-N-acetylglucosamine (rxn21655; gapfilling)
UDP-N-acetylglucosamine + N-acetylmuramoyl-L-alanyl-gamma-D-glutamyl-L-lysyl- D-alanyl-diphosphoundecaprenol <=> UDP + H+ + N-acetylmuramoyl-L-alanyl-D-glutamyl-L-lysyl-D-alanine-diphosphoundecaprenyl-N-acetylglucosamine (rxn21657; gapfilling)
di-trans,poly-cis-Undecaprenyl phosphate + UDP-Mur2Ac(oyl-L-Ala-g-D-Glu-L-Lys-D-Ala) <=> UMP + N-acetylmuramoyl-L-alanyl-gamma-D-glutamyl-L-lysyl- D-alanyl-diphosphoundecaprenol (rxn21658; gapfilling)
H2O + Niacin + Acceptor <=> 6-Hydroxynicotinate + Donor-H2 (rxn21664; gapfilling)
ATP + MPT-Synthases <=> PPi + Carboxyadenylated-MPT-synthases (rxn21729; gapfilling)
Acetyl-CoA + fumigaclavine B => CoA + fumigaclavine A (rxn21730; gapfilling)
DMAPP + fumigaclavine A => PPi + fumigaclavine C (rxn21731; gapfilling)
4-Hydroxybenzoate + Polyisoprenyl-Diphosphates <=> PPi + H+ + 4-Hydroxy-3-polyprenylbenzoates (rxn21732; gapfilling)
4-Hydroxybenzoate + all-trans-Heptaprenyl diphosphate => PPi + 3-heptaprenyl-4-hydroxybenzoate (rxn21733; gapfilling)
4-Hydroxybenzoate + all-trans-Decaprenyl diphosphate => PPi + 3-decaprenyl-4-hydroxybenzoate (rxn21734; gapfilling)
S-Adenosyl-L-methionine + 2-(3-Carboxy-3-aminopropyl)-L-histidine <=> S-Adenosyl-homocysteine + H+ + 2-3-CARBOXY-3-METHYLAMMONIOPROPYL-L- (rxn21735; gapfilling)
NAD + DIPHTHAMIDE <=> H+ + Nicotinamide + CPD-12345 (rxn21737; gapfilling)
S-Adenosyl-L-methionine + 3-carboxy-3-dimethylammonio-propyl-L-his <=> S-Adenosyl-homocysteine + DIPHTINE (rxn21738; gapfilling)
S-Adenosyl-L-methionine + 2-3-CARBOXY-3-METHYLAMMONIOPROPYL-L- <=> S-Adenosyl-homocysteine + 2 H+ + 3-carboxy-3-dimethylammonio-propyl-L-his (rxn21739; gapfilling)
H2O + H+ + Ceramides <=> Fatty-Acids + Sphingoids (rxn21740; gapfilling)
ATP + Sphingoids <=> ADP + H+ + Sphingoid-1-phosphates (rxn21743; gapfilling)
Sphingoid-1-phosphates <=> Phosphoethanolamine + Aldehydes (rxn21745; gapfilling)
S-Adenosyl-L-methionine + 4-(3-Methylbut-2-enyl)-L-tryptophan => S-Adenosyl-homocysteine + H+ + 4-DMA L-abrine (rxn21759; gapfilling)
4-DMA L-abrine <=> chanoclavin (rxn21772; gapfilling)
H2O + Agroclavine => chanoclavin (rxn21773; gapfilling)
O2 + Elymoclavine => H2O + H+ + ergoline-8-carboxylic acid (rxn21777; gapfilling)
ergoline-8-carboxylic acid <=> Lysergic acid (rxn21778; gapfilling)
H2O + 8-oxo-7,8-dihydro-2'-dGTP => PPi + 8-Oxo-dGMP (rxn21779; gapfilling)
H2O + 8-oxo-GTP => PPi + 8-oxo-GMP (rxn21780; gapfilling)
O2 + 2 H+ + DHI => 2 H2O + Indole-5,6-quinone (rxn21786; gapfilling)
H2O + NAD + GLUCURONATE <=> NADH + 2 H+ + Glucarate (rxn21788; gapfilling)
Indole-5,6-quinone + 5,6-Indolequinone-2-carboxylic acid <=> CPD-12378 (rxn21789; gapfilling)
GTP + Hydrogen oxide => 2 H+ + 8-oxo-GTP (rxn21790; gapfilling)
dGTP + Hydrogen oxide => 2 H+ + 8-oxo-7,8-dihydro-2'-dGTP (rxn21791; gapfilling)
Agroclavine => Elymoclavine (rxn21792; gapfilling)
H2O + S-[(Z)-Phenylacetohydroximoyl]-L-glutathione <=> L-Glutamate + N-[(S-(Z)-phenylacetohydroximoyl)-L-cysteinyl]glycine (rxn21817; gapfilling)
H2O + indole-3-acetohydroximoyl-glutathione <=> L-Glutamate + indole-3-acetohydroximoyl-cysteinylglycine (rxn21818; gapfilling)
H2O + 4-methylthiobutylhydroximoyl-glutathione <=> L-Glutamate + 4-methylthiobutylhydroximoyl-cysteinylglycine (rxn21819; gapfilling)
H2O + 5-methylthiopentylhydroximoyl-glutathione <=> L-Glutamate + 5-methylthiopentylhydroximoyl-cysteinylglycine (rxn21820; gapfilling)
H2O + 6-methylthiohexylhydroximoyl-glutathione <=> L-Glutamate + 6-methylthiohexylhydroximoyl-cysteinylglycine (rxn21821; gapfilling)
H2O + 7-methylthioheptylhydroximoyl-glutathione <=> L-Glutamate + 7-methylthioheptylhydroximoyl-cysteinylglycine (rxn21822; gapfilling)
H2O + 8-methylthiooctylhydroximoyl-glutathione <=> L-Glutamate + 8-methylthiooctylhydroximoyl-cysteinylglycine (rxn21823; gapfilling)
H2O + 9-methylthiononylhydroximoyl-glutathione <=> L-Glutamate + 9-methylthiononylhydroximoyl-cysteinylglycine (rxn21824; gapfilling)
H2O + N-[(S-(Z)-phenylacetohydroximoyl)-L-cysteinyl]glycine <=> H+ + Phenylthioacetohydroximate + L-Serylglycine (rxn21825; gapfilling)
H2O + indole-3-acetohydroximoyl-cysteinylglycine <=> H+ + L-Serylglycine + Indolylmethylthiohydroximate (rxn21826; gapfilling)
H+ + L-Serylglycine + 4-Methylthiobutylthiohydroximate => H2O + 4-methylthiobutylhydroximoyl-cysteinylglycine (rxn21827; gapfilling)
H+ + L-Serylglycine + 5-methylthiopentylhydroximate => H2O + 5-methylthiopentylhydroximoyl-cysteinylglycine (rxn21828; gapfilling)
H+ + L-Serylglycine + 6-methylthiohexylhydroximate => H2O + 6-methylthiohexylhydroximoyl-cysteinylglycine (rxn21830; gapfilling)
H+ + L-Serylglycine + 7-methylthioheptylhydroximate => H2O + 7-methylthioheptylhydroximoyl-cysteinylglycine (rxn21831; gapfilling)
H+ + L-Serylglycine + 8-methylthiooctylhydroximate => H2O + 8-methylthiooctylhydroximoyl-cysteinylglycine (rxn21832; gapfilling)
H+ + L-Serylglycine + 9-methylthiononylhydroximate => H2O + 9-methylthiononylhydroximoyl-cysteinylglycine (rxn21833; gapfilling)
CPD-12378 <=> Eumelanin (rxn21834; gapfilling)
Sinapoyl-CoA + 3-hydroxypropyl-glucosinolate => CoA + 3-sinapoyloxypropylglucosinolate (rxn21835; gapfilling)
Benzoyl-CoA + 4-hydroxybutylglucosinolate => CoA + 4-benzoyloxybutylglucosinolate (rxn21837; gapfilling)
Benzoyl-CoA + 2-hydroxy-3-butenylglucosinolate => CoA + 2-benzoyloxy-3-butenylglucosinolate (rxn21838; gapfilling)
Sinapoyl-CoA + 4-hydroxybutylglucosinolate => CoA + 4-sinapoyloxybutylglucosinolate (rxn21839; gapfilling)
Sinapoyl-CoA + 2-hydroxy-3-butenylglucosinolate => CoA + 2-sinapoyloxy-3-butenylglucosinolate (rxn21840; gapfilling)
H+ + 5-Guanidino-3-methyl-2-oxopentanoate + Aminated-Amine-Donors <=> 3-methylarginine + Deaminated-Amine-Donors (rxn21841; gapfilling)
3 Isopentenyldiphosphate + Geranylgeranyl diphosphate => 3 PPi + all-trans-Heptaprenyl diphosphate (rxn21842; gapfilling)
delta4,5-unsaturated trigalacturonate => 4-(4-Deoxy-alpha-D-gluc-4-enuronosyl)-D-galacturonate + 5-keto-4-deoxyuronate (rxn21845; gapfilling)
Phloretin + UDP-GLUCOSE <=> UDP + H+ + Phlorizin (rxn21848; gapfilling)
NADH + H+ + 3-dehydrocholate <=> NAD + isocholate (rxn21855; gapfilling)
Malonyl-acyl-carrierprotein- + Malonyl-CoA methyl ester <=> CoA + CO2 + 3-Ketoglutaryl-ACP-methyl-ester (rxn21856; gapfilling)
NADPH + H+ + 3-Ketoglutaryl-ACP-methyl-ester <=> NADP + 3-Hydroxyglutaryl-ACP-methyl-ester (rxn21857; gapfilling)
3-Hydroxyglutaryl-ACP-methyl-ester <=> H2O + Enoylglutaryl-ACP-methyl-esters (rxn21858; gapfilling)
NADPH + H+ + Enoylglutaryl-ACP-methyl-esters <=> NADP + Glutaryl-ACP-methyl-esters (rxn21859; gapfilling)
Malonyl-acyl-carrierprotein- + Glutaryl-ACP-methyl-esters <=> CO2 + ACP + 3-Ketopimeloyl-ACP-methyl-esters (rxn21860; gapfilling)
NADPH + H+ + 3-Ketopimeloyl-ACP-methyl-esters <=> NADP + 3-hydroxypimeloyl-ACP-methyl-esters (rxn21861; gapfilling)
3-hydroxypimeloyl-ACP-methyl-esters <=> H2O + Enoylpimeloyl-ACP-methyl-esters (rxn21862; gapfilling)
NADPH + H+ + Enoylpimeloyl-ACP-methyl-esters <=> NADP + Pimelyl-[acyl-carrier protein] methyl ester (rxn21863; gapfilling)
9 Isopentenyldiphosphate + (2Z,6E)-Farnesyl diphosphate => 9 PPi + (2Z,6Z,10Z,14Z,18Z,22Z,26Z,30Z,34Z,38Z,42E)-dodecaprenyl diphosphate (rxn21867; gapfilling)
7 Isopentenyldiphosphate + trans,trans,cis-Geranylgeranyl diphosphate => 7 PPi + tritrans,heptacis-Undecaprenyl diphosphate (rxn21868; gapfilling)
H2O + Pyruvate + Ubiquinones <=> CO2 + Acetate + Ubiquinols (rxn21874; gapfilling)
ATP + D-Fructose => ADP + H+ + beta-D-Fructose 6-phosphate (rxn21891; gapfilling)
PPi + UDP-GLUCOSE <=> UTP + H+ + Glucose-1-P (rxn21892; gapfilling)
NADH + O2 + Aniline => NAD + H+ + 4-Aminocatechol (rxn21894; gapfilling)
3 H+ + 4-Aminocatechol <=> NH3 + Catechol (rxn21897; gapfilling)
H2O + Phenethylamine + Acceptor <=> NH3 + H+ + alpha-Tolualdehyde + Donor-H2 (rxn21898; gapfilling)
O2 + H+ + 7-Methylxanthine + NADH-P-OR-NOP <=> H2O + Formaldehyde + XAN + NAD-P-OR-NOP (rxn21901; gapfilling)
2 PMSA <=> H2O + S-benzyl phenylmethanethiosulfinate (rxn21912; gapfilling)
PMSA <=> 2 H+ + (Z) phenylmethanethial S-oxide (rxn21913; gapfilling)
NADPH + O2 + 3-Dehydro-6-deoxoteasterone => H2O + NADP + H+ + 3-Dehydroteasterone (rxn21917; gapfilling)
NADP + O2 + H+ + 6-Deoxoteasterone => H2O + NADPH + Teasterone (rxn21918; gapfilling)
NADPH + O2 + H+ + Teasterone => H2O + NADP + 7-Oxateasterone (rxn21919; gapfilling)
H+ + Theophylline + Demethylated-methyl-acceptors <=> 3-Methylxanthine + Methylated-methyl-acceptors (rxn21925; gapfilling)
H+ + 3-Methylxanthine + Demethylated-methyl-acceptors <=> XAN + Methylated-methyl-acceptors (rxn21927; gapfilling)
1,3,7-Trimethyluric acid + Methylated-methyl-acceptors <=> H+ + 1,3,7,9-tetramethylurate + Demethylated-methyl-acceptors (rxn21931; gapfilling)
O(2),1,7,9-tetramethylurate => 1,3,7,9-tetramethylurate (rxn21933; gapfilling)
H+ + O(2),1,7,9-tetramethylurate + Demethylated-methyl-acceptors <=> O(2),1,9-trimethylurate + Methylated-methyl-acceptors (rxn21934; gapfilling)
CDP + Donor-H2 <=> H2O + dCDP + Acceptor (rxn21940; gapfilling)
3-phosphoadenylylsulfate + Chondroitin-D-glucuronates <=> Adenosine 3-5-bisphosphate + H+ + Chondroitin-sulfate-GlcA2S (rxn21947; gapfilling)
UDP-N-acetyl-D-galactosamine + GlcA-Gal-Gal-Xyl-Proteins <=> UDP + H+ + GalNAc-GlcA-Gal-Gal-Xyl-Proteins (rxn21953; gapfilling)
S-Adenosyl-L-methionine + Farnesoic acid <=> S-Adenosyl-homocysteine + Methyl farnesoate (rxn21970; gapfilling)
ATP + L-Serine + Citrate => PPi + AMP + O-citryl-L-serine (rxn21985; gapfilling)
H+ + O-citryl-L-serine => CO2 + O-citryl-ethanolamine (rxn21986; gapfilling)
ATP + Citrate + Aminoethanol => PPi + AMP + O-citryl-ethanolamine (rxn21987; gapfilling)
ATP + L-2,4-Diaminobutyrate + O-citryl-ethanolamine => PPi + AMP + H+ + diaminobutyryl-citryl-ethanolamine (rxn21988; gapfilling)
ATP + 2-Oxoglutarate + diaminobutyryl-citryl-ethanolamine => PPi + AMP + H+ + alpha-ketoglutaryl-diaminobutyryl-citryl-ethanolamine (rxn21989; gapfilling)
ATP + 2-Oxoglutarate + diaminobutyryl-citryl-ethanolamine => PPi + AMP + H+ + diaminobutyryl-citryl-ethanolamino-alpha-ketoglutarate (rxn21990; gapfilling)
ATP + 2-Oxoglutarate + alpha-ketoglutaryl-diaminobutyryl-citryl-ethanolamine => PPi + AMP + H+ + achromobactin (rxn21991; gapfilling)
ATP + 2-Oxoglutarate + diaminobutyryl-citryl-ethanolamino-alpha-ketoglutarate => PPi + AMP + H+ + achromobactin (rxn21992; gapfilling)
UDP-N-acetylglucosamine + Hyaluronan-glucuronate-terminal <=> UDP + Hyaluronan-NAc-glucosaminide (rxn22002; gapfilling)
CTP + (2E,6E,10E)-geranylgeranyl monophosphate <=> CDP + Geranylgeranyl diphosphate (rxn22003; gapfilling)
2 H2O + 1-Pyrroline-5-carboxylate + NAD-P-OR-NOP <=> L-Glutamate + H+ + NADH-P-OR-NOP (rxn22005; gapfilling)
Inositol 3-phosphate + CDPDIACYLGLYCEROL <=> CMP + H+ + CPD-177 (rxn22011; gapfilling)
Rhodopin + Acceptor <=> 3,4-Dehydrorhodopin + Donor-H2 (rxn22018; gapfilling)
Rhodovibrin + Acceptor <=> Hydroxyspirilloxanthin + Donor-H2 (rxn22019; gapfilling)
O2 + 2-Ketospirilloxanthin + Reduced-ferredoxins => H2O + 2,2'-Diketospirilloxanthin + Oxidized-ferredoxins (rxn22021; gapfilling)
Indolebutyric acid + UDP-GLUCOSE => UDP + IBA-Glc (rxn22022; gapfilling)
SALC + UDP-GLUCOSE <=> UDP + H+ + 2-O-beta-glucopyranosylsalicylic acid (rxn22026; gapfilling)
SALC + UDP-GLUCOSE => UDP + 2-hydroxybenzoic acid glucose ester (rxn22028; gapfilling)
Benzoate + UDP-GLUCOSE => UDP + benzenecarboxylic acid beta-D-glucose ester (rxn22030; gapfilling)
GSH + 3-Indoleacetonitrile <=> 2 H+ + 2-amino-4-({1-[(carboxymethyl)carbamoyl]-2-{[cyano(1H-indol-3-yl)methyl]sulfanyl}ethyl}carbamoyl)butanoic acid (rxn22033; gapfilling)
NADPH + 2-amino-3-{[cyano(1H-indol-3-yl)methyl]sulfanyl}propanoic acid <=> NADP + 4 H+ + HCN + 2-(indole-3-yl)-4,5-dihydro-1,3-thiazole-4-carboxylic acid (rxn22036; gapfilling)
H2O + 3-Oxotetradecanoyl-CoA => CoA + H+ + 3-oxo-myristate (rxn22038; gapfilling)
H+ + 3-oxo-myristate => CO2 + 2-tridecanone (rxn22039; gapfilling)
Linoleate + cumene hydroperoxide => Vernolic acid + 1-hydroxycumene (rxn22040; gapfilling)
NADPH + O2 + H+ + 1-16:0-2-18:2-phosphatidylcholine => H2O + NADP + 1-palmitoyl-2-vernoloyl-phosphatidylcholine (rxn22041; gapfilling)
2 NADPH + 3 H+ + Malonyl-CoA + Linoleoyl-CoA => H2O + 2 NADP + CoA + CO2 + (11Z,14Z)-Icosadienoyl-CoA (rxn22043; gapfilling)
2 NADPH + 3 H+ + Malonyl-CoA + alpha-Linolenoyl-CoA => H2O + 2 NADP + CoA + CO2 + (11Z,14Z,17Z)-icosa-11,14,17-trienoyl-CoA (rxn22044; gapfilling)
O2 + (11Z,14Z)-Icosadienoyl-CoA + Donor-H2 <=> 2 H2O + Acceptor + (5Z,11Z,14Z)-icosa-5,11,14-trienoyl-CoA (rxn22045; gapfilling)
O2 + (11Z,14Z,17Z)-icosa-11,14,17-trienoyl-CoA + Donor-H2 <=> 2 H2O + Acceptor + (5Z,11Z,14Z,17Z)-icosa-5,11,14,17-tetraenoyl-CoA (rxn22046; gapfilling)
2-O-beta-glucopyranosylsalicylic acid => 2,5-dihydroxybenzoate 2-O-beta-D-glucoside (rxn22061; gapfilling)
Gentisate + UDP-GLUCOSE <=> UDP + H+ + 2,5-dihydroxybenzoate 5-O-beta-D-glucoside (rxn22062; gapfilling)
ACP + Long-Chain-Aldehydes + NAD-P-OR-NOP <=> H+ + Long-Chain-Acyl-ACPs + NADH-P-OR-NOP (rxn22064; gapfilling)
H+ + Glycerone + NADH-P-OR-NOP <=> Glycerol + NAD-P-OR-NOP (rxn22066; gapfilling)
ATP + Glycerol => ADP + H+ + Glycerol 2-phosphate (rxn22068; gapfilling)
CTP + H+ + Glycerol 2-phosphate <=> PPi + CDP-2-glycerol (rxn22069; gapfilling)
NAD + 5-chloro-5-deoxy-D-ribose <=> NADH + H+ + 5-chloro-5-deoxy-D-ribono-gamma-lactone (rxn22070; gapfilling)
H2O + 5-chloro-5-deoxy-D-ribono-gamma-lactone <=> H+ + 5-chloro-5-deoxy-D-ribonate (rxn22071; gapfilling)
Phosphate + 5-Deoxy-5-chloroadenosine <=> Adenine + 5'-CIRP (rxn22072; gapfilling)
H2O + 5'-CIRP <=> Phosphate + 5-chloro-5-deoxy-D-ribose (rxn22073; gapfilling)
5-chloro-5-deoxy-D-ribonate => H2O + 5-chloro-4-hydroxy-2-oxopentanoate (rxn22074; gapfilling)
CoA + 5-chloro-4-hydroxy-2-oxopentanoate + Oxidized-ferredoxins => CO2 + H+ + 4-chloro-3-hydroxybutyryl-CoA + Reduced-ferredoxins (rxn22075; gapfilling)
4-chloro-3-hydroxybutyryl-CoA <=> H2O + 4-chloro-crotonyl-CoA (rxn22076; gapfilling)
H+ + Prephenic acid => H2O + CO2 + 3-(cyclohexa-1,3-dien-1-yl)-2-oxopropanoate (rxn22079; gapfilling)
3-(cyclohexa-1,3-dien-1-yl)-2-oxopropanoate + Donor-H2 <=> Acceptor + 3-[(1S)-cyclohex-3-en-1-yl)]-2-oxopropanoate (rxn22080; gapfilling)
H+ + Aminated-Amine-Donors + 3-[(1S)-cyclohex-3-en-1-yl)]-2-oxopropanoate <=> L-3-cyclohex-2'-enylalanine + Deaminated-Amine-Donors (rxn22081; gapfilling)
Acetyl-CoA + chloroethylmalonyl-CoA + L-3-cyclohex-2'-enylalanine => 2 CoA + CO2 + H+ + Salinosporamide_A (rxn22082; gapfilling)
NADH + H+ + 2-oxo-3-hydroxy-propane-1-sulfonate <=> NAD + (R)-2,3-Dihydroxypropane-1-sulfonate (rxn22084; gapfilling)
(2R)-2-Hydroxy-2-methylbutanenitrile <=> HCN + MEK (rxn22087; gapfilling)
ETF-Oxidized + Saturated-Fatty-Acyl-CoA <=> D2-ENOYL-COA + ETF-Reduced (rxn22088; gapfilling)
CoA + salicylate-adenylate => AMP + H+ + 2-hydroxybenzoyl-CoA (rxn22090; gapfilling)
NADH + O2 + H+ + 2-hydroxybenzoyl-CoA => H2O + NAD + gentisyl-CoA (rxn22091; gapfilling)
H2O + gentisyl-CoA => CoA + H+ + Gentisate (rxn22092; gapfilling)
Phosphate + 5'-Deoxy-5'-fluoroadenosine <=> Adenine + 5-fluoro-5-deoxy-D-ribose-1-phosphate (rxn22093; gapfilling)
5-fluoro-5-deoxy-D-ribose-1-phosphate <=> (3R,4S)-5-fluoro-5-deoxy-d-ribulose-1-phosphate (rxn22094; gapfilling)
(3R,4S)-5-fluoro-5-deoxy-d-ribulose-1-phosphate <=> Glycerone-phosphate + Fluoroacetaldehyde (rxn22095; gapfilling)
O2 + SALC => H+ + 2-oxohepta--3,5-dienedioate (rxn22096; gapfilling)
CoA + H+ + Nbeta-acetylstreptothricin F => Acetyl-CoA + Streptothricin F (rxn22105; gapfilling)
S-Adenosyl-L-methionine + 2-methoxy-6-all trans-hexaprenyl-2-methoxy-1,4-benzoquinol => S-Adenosyl-homocysteine + H+ + 2-hexaprenyl-3-methyl-6-methoxy-1,4-benzoquinol (rxn22108; gapfilling)
S-Adenosyl-L-methionine + 2-methoxy-6-all trans-heptaprenyl-2-methoxy-1,4-benzoquinol => S-Adenosyl-homocysteine + H+ + 6-methoxy-3-methyl-2-all-trans-heptaprenyl-1,4-benzoquinol (rxn22109; gapfilling)
S-Adenosyl-L-methionine + 2-methoxy-6-all trans-decaprenyl-2-methoxy-1,4-benzoquinol => S-Adenosyl-homocysteine + H+ + 6-methoxy-3-methyl-2-all-trans-decaprenyl-1,4-benzoquinol (rxn22110; gapfilling)
S-Adenosyl-L-methionine + 2-methoxy-6-all trans-nonaprenyl-2-methoxy-1,4-benzoquinol => S-Adenosyl-homocysteine + H+ + 2-nonaprenyl-3-methyl-6-methoxy-1,4-benzoquinol (rxn22111; gapfilling)
UDPglucuronate + Cyanidin 3-O-glucoside <=> UDP + H+ + cyanidin 3-O-beta-(2-O-beta-D-glucuronosyl)-beta-D-glucoside (rxn22112; gapfilling)
S-Adenosyl-L-methionine + 3,4-dihydroxy-5-all-trans-octaprenylbenzoate <=> S-Adenosyl-homocysteine + H+ + 3-(3,7,11,15,19,23-octamethyltetracosa-2,6,10,14,18,22-hexaenyl) -4-hydroxy-5-methoxy-benzoic acid (rxn22114; gapfilling)
S-Adenosyl-L-methionine + 3,4-dihydroxy-5-all-trans-decaprenylbenzoate <=> S-Adenosyl-homocysteine + H+ + 3-(3,7,11,15,19,23-decamethyltetracosa-2,6,10,14,18,22-hexaenyl) -4-hydroxy-5-methoxy-benzoic acid (rxn22115; gapfilling)
S-Adenosyl-L-methionine + 3,4-dihydroxy-5-all-trans-nonaprenylbenzoate <=> S-Adenosyl-homocysteine + H+ + 3-(3,7,11,15,19,23-nonamethyltetracosa-2,6,10,14,18,22-hexaenyl) -4-hydroxy-5-methoxy-benzoic acid (rxn22116; conditional)
S-Adenosyl-L-methionine + 3,4-dihydroxy-5-all-trans-heptaprenylbenzoate <=> S-Adenosyl-homocysteine + H+ + 3-(3,7,11,15,19,23-heptamethyltetracosa-2,6,10,14,18,22-hexaenyl) -4-hydroxy-5-methoxy-benzoic acid (rxn22117; gapfilling)
S-Adenosyl-L-methionine + 2-heptaprenyl-3-methyl-5-hydroxy-6-methoxy-1,4-benzoquinol <=> S-Adenosyl-homocysteine + H+ + ubiquinol(7) (rxn22119; gapfilling)
S-Adenosyl-L-methionine + 3-demethylubiquinol-10 <=> S-Adenosyl-homocysteine + H+ + ubiquinol(10) (rxn22120; gapfilling)
2 (R)-3-Hydroxyacyl-[acyl-carrier protein] <=> 2 ACP + 3-3-HAAs (rxn22122; gapfilling)
dTDP-rhamnose + 3-3-HAAs <=> H+ + dTDP + Mono-Rhamnolipids (rxn22123; gapfilling)
dTDP-rhamnose + Mono-Rhamnolipids <=> H+ + dTDP + Di-Rhamnolipids (rxn22124; gapfilling)
NADPH + O2 + H+ + Farnesoic acid => H2O + NADP + Juvenile hormone III acid (rxn22125; gapfilling)
H2O + Farnesyldiphosphate => Phosphate + H+ + trans,trans-Farnesyl phosphate (rxn22130; gapfilling)
H2O + trans,trans-Farnesyl phosphate <=> Phosphate + 2-trans,6-trans-Farnesol (rxn22131; gapfilling)
Geranylgeranyl diphosphate <=> PPi + ent-Kaurene (rxn22132; gapfilling)
H2O + Geranylgeranyl diphosphate <=> PPi + Phyllocladan-16alpha-ol (rxn22133; gapfilling)
CoA + (R)-3-Hydroxyacyl-[acyl-carrier protein] <=> ACP + D-3-HYDROXYACYL-COA (rxn22134; gapfilling)
GDP-mannose + D-Glc-beta-(1,4)-Glc-alpha-1-diphosphoundecaprenol <=> GDP + H+ + D-Man-alpha-(1,3)-D-Glc-beta-(1,4)-Glc-alpha-1-diphosphoundecaprenol (rxn22135; gapfilling)
GDP-mannose + GlcA-beta-(1,2)-D-Man-alpha-(1,3)-D-Glc-beta-(1,4)-Glc-alpha-1-diphosphoundecaprenol <=> GDP + H+ + D-Man-beta-(1->4)-GlcA-beta-(1->2)-D-Man-alpha-(1->3)-D-Glc-beta-(1->4)-D-Glc-alpha-1-diphospho-ditrans,octacis-undecaprenol (rxn22136; gapfilling)
UDPglucuronate + D-Man-alpha-(1,3)-D-Glc-beta-(1,4)-Glc-alpha-1-diphosphoundecaprenol <=> UDP + H+ + GlcA-beta-(1,2)-D-Man-alpha-(1,3)-D-Glc-beta-(1,4)-Glc-alpha-1-diphosphoundecaprenol (rxn22137; gapfilling)
di-trans,poly-cis-Undecaprenyl phosphate + UDP-GLUCOSE <=> UMP + alpha-D-glucopyranosyl-diphosphoundecaprenol (rxn22138; gapfilling)
alpha-D-glucopyranosyl-diphosphoundecaprenol + UDP-GLUCOSE <=> UDP + H+ + D-Glc-beta-(1,4)-Glc-alpha-1-diphosphoundecaprenol (rxn22140; gapfilling)
Cl- + 2-chloro-6-(1H-pyrrol-3-yl)aniline <=> H+ + 3-chloro-4-(2-amino-3-chlorophenyl)pyrrole (rxn22142; gapfilling)
O2 + 3-chloro-4-(2-amino-3-chlorophenyl)pyrrole <=> 2 H+ + Pyrrolnitrin (rxn22143; gapfilling)
7-Chloro-L-tryptophan => CO2 + 2 H+ + 2-chloro-6-(1H-pyrrol-3-yl)aniline (rxn22144; gapfilling)
CoA => (R)-3-hydroxydecanoyl-CoA (rxn22145; gapfilling)
2 D-Man-beta-(1->4)-GlcA-beta-(1->2)-D-Man-alpha-(1->3)-D-Glc-beta-(1->4)-D-Glc-alpha-1-diphospho-ditrans,octacis-undecaprenol <=> H+ + xanthan dimer + all-trans-undecaprenyl diphosphate (rxn22147; gapfilling)
Acetyl-CoA + D-Man-beta-(1->4)-GlcA-beta-(1->2)-D-Man-alpha-(1->3)-D-Glc-beta-(1->4)-D-Glc-alpha-1-diphospho-ditrans,octacis-undecaprenol => CoA + D-Man-beta-(1,4)- GlcA-beta-(1,2)-6-O-acetyl-D-Man-alpha-(1,3)-D-Glc-beta-(1,4)-Glc-alpha-1-diphosphoundecaprenol (rxn22150; gapfilling)
Acetyl-CoA + D-Man-beta-(1,4)- GlcA-beta-(1,2)-6-O-acetyl-D-Man-alpha-(1,3)-D-Glc-beta-(1,4)-Glc-alpha-1-diphosphoundecaprenol => CoA + N-acetyl-D-Man-beta-(1,4)- GlcA-beta-(1,2)-N-acetyl-D-Man-alpha-(1,3)-D-Glc-beta-(1,4)-Glc-alpha-1-diphosphoundecaprenol (rxn22151; gapfilling)
Phosphoenolpyruvate + D-Man-beta-(1,4)- GlcA-beta-(1,2)-6-O-acetyl-D-Man-alpha-(1,3)-D-Glc-beta-(1,4)-Glc-alpha-1-diphosphoundecaprenol => Phosphate + 4,6-CH3(COO-)C-D-Man-beta-(1->4)-GlcA-beta-(1->2)-6-O-acetyl-D-Man-alpha-(1->3)-D-Glc-beta-(1->4)-D-Glc-alpha-1-diphospho-ditrans,octacis-undecaprenol (rxn22152; gapfilling)
GlcA-beta-(1,2)-D-Man-alpha-(1,3)-D-Glc-beta-(1,4)-Glc-alpha-1-diphosphoundecaprenol + UDP-GLUCOSE <=> UDP + H+ + Glc-alpha-(1,4)-GlcA-beta-(1,2)-D-Man-alpha-(1,3)-D-Glc-beta-(1,4)-Glc-alpha-1-diphosphoundecaprenol (rxn22154; gapfilling)
Glc-alpha-(1,4)-GlcA-beta-(1,2)-D-Man-alpha-(1,3)-D-Glc-beta-(1,4)-Glc-alpha-1-diphosphoundecaprenol + UDP-GLUCOSE <=> UDP + H+ + Glc-beta-(1,6)-Glc-alpha-(1,4)-GlcA-beta-(1,2)-D-Man-alpha-(1,3)-D-Glc-beta-(1,4)-Glc-alpha-1-diphosphoundecaprenol (rxn22156; gapfilling)
dTDP-rhamnose + Glc-beta-(1,6)-Glc-alpha-(1,4)-GlcA-beta-(1,2)-D-Man-alpha-(1,3)-D-Glc-beta-(1,4)-Glc-alpha-1-diphosphoundecaprenol <=> H+ + dTDP + L-Rha-beta-(1,6)-Glc-beta-(1,6)-Glc-alpha-(1,4)-GlcA-beta-(1,2)-D-Man-alpha-(1,3)-D-Glc-beta-(1,4)-Glc-alpha-1-diphosphoundecaprenol (rxn22158; gapfilling)
Acetyl-CoA + L-Rha-beta-(1,6)-Glc-beta-(1,6)-Glc-alpha-(1,4)-GlcA-beta-(1,2)-D-Man-alpha-(1,3)-D-Glc-beta-(1,4)-Glc-alpha-1-diphosphoundecaprenol => CoA + L-Rha-beta-(1,6)-Glc-beta-(1,6)-Glc-alpha-(1,4)-GlcA-beta-(1,2)-NAc-D-Man-alpha-(1,3)-D-Glc-beta-(1,4)-Glc-alpha-1-diphosphoundecaprenol (rxn22159; gapfilling)
Acetyl-CoA + L-Rha-beta-(1,6)-Glc-beta-(1,6)-Glc-alpha-(1,4)-GlcA-beta-(1,2)-NAc-D-Man-alpha-(1,3)-D-Glc-beta-(1,4)-Glc-alpha-1-diphosphoundecaprenol => CoA + L-Rha-beta-(1,6)-Glc-beta-(1,6)-Glc-alpha-(1,4)-GlcA-beta-(1,2)-NAc-D-Man-alpha-(1,3)-D-Glc-beta-(1,4)-Nac-Glc-alpha-1-diphosphoundecaprenol (rxn22160; gapfilling)
ATP + Acetate + Inactive-citramalate-lyases <=> PPi + AMP + Citramalate-lyases (rxn22161; gapfilling)
H2O2 + H+ + RH <=> H2O + Alcohols (rxn22165; gapfilling)
H+ + Hypochlorous acid + RH <=> H2O + Chlorides (rxn22166; gapfilling)
H+ + Alkyl-Hydro-Peroxides + RH <=> 2 Alcohols (rxn22167; gapfilling)
H2O2 + Fatty-Acids <=> H2O + 2-Or-3-Hydroxy-Fatty-Acids (rxn22169; gapfilling)
diterpene glycoside => diterpene glucoside (rxn22184; gapfilling)
S-Adenosyl-L-methionine + DMKH2-7 => S-Adenosyl-homocysteine + H+ + MKH2-7 (rxn22187; gapfilling)
Anthranilyl-CoA + 3-oxodecanoyl-acp => CoA + CO2 + ACP + 2-heptyl-4(1H)-quinolone (rxn22188; gapfilling)
NADH + O2 + 2 H+ + 2-heptyl-4(1H)-quinolone => H2O + NAD + 2-Heptyl-3-hydroxy-quinolone (rxn22189; gapfilling)
H2O + N-debenzoyl-(3'-RS)-2'-deoxytaxol <=> 2 H+ + 3'-N-Debenzoyltaxol (rxn22191; gapfilling)
Anthranilate + UDP-GLUCOSE => UDP + 1-O-beta-D-Glucopyranosyl anthranilate (rxn22192; gapfilling)
3 NADPH + 4alpha-methyl-5alpha-cholesta-8,14,24-trien-3beta-ol => 3 NADP + H+ + 4-methylzymosterol (rxn22208; gapfilling)
4-methylzymosterol => 24-dehydrolophenol (rxn22211; gapfilling)
H+ + 24-dehydrolophenol + Demethylated-methyl-acceptors <=> 5alpha-Cholesta-7,24-dien-3beta-ol + Methylated-methyl-acceptors (rxn22212; gapfilling)
NADH + O2 + 5alpha-Cholesta-7,24-dien-3beta-ol + FERRICYTOCHROME-B5 <=> H2O + NAD + 7-Dehydrodesmosterol + FERROCYTOCHROME-B5 (rxn22214; gapfilling)
UDP-N-acetylglucosamine + Protein-L-serines <=> UDP + H+ + Protein-N-acetyl-D-glucosamin-L-serine (rxn22215; gapfilling)
UDP-N-acetylglucosamine + Proteins-L-Threonines <=> UDP + H+ + Protein-N-acetyl-D-glucosamine-L-thr (rxn22216; gapfilling)
H2O + Protein-N-acetyl-D-glucosamine-L-thr <=> N-acetyl-alpha-D-glucosamine + Proteins-L-Threonines (rxn22217; gapfilling)
H2O + Protein-N-acetyl-D-glucosamin-L-serine <=> N-acetyl-alpha-D-glucosamine + Protein-L-serines (rxn22218; gapfilling)
S-Adenosyl-L-methionine + phenazine-1-carboxylic acid <=> S-Adenosyl-homocysteine + 5-methyl-phenazine-1-carboxylate (rxn22219; gapfilling)
NADH + O2 + H+ + 5-methyl-phenazine-1-carboxylate => H2O + NAD + CO2 + Pyocyanine (rxn22220; gapfilling)
Citronellyl-CoA + Acceptor <=> trans-Geranyl-CoA + Donor-H2 (rxn22229; gapfilling)
H2O + kdo2-lipid a <=> KDO + KDO-lipid A (rxn22230; gapfilling)
3 H2O + DsrC-persulfides <=> Sulfite + DsrC-sulfur-carrier-proteins (rxn22233; gapfilling)
DsrC-persulfides <=> H+ + H2S + DsrC-disulfide-form (rxn22234; gapfilling)
DsrC-disulfide-form <=> DsrC-sulfur-carrier-proteins (rxn22235; gapfilling)
NADH + O2 + H+ + 4alpha-hydroxymethyl,4beta,14alpha-dimethyl-9beta,19-cyclo-5alpha-ergost-24(241)-en-3beta-ol + FERRICYTOCHROME-B5 <=> 2 H2O + NAD + 4alpha-formyl,4beta,14alpha-dimethyl-9beta,19-cyclo-5alpha-ergost-24(241)-en-3beta-ol + FERROCYTOCHROME-B5 (rxn22236; gapfilling)
NADH + O2 + H+ + 24-Methylenecycloartanol + FERRICYTOCHROME-B5 <=> H2O + NAD + 4alpha-hydroxymethyl,4beta,14alpha-dimethyl-9beta,19-cyclo-5alpha-ergost-24(241)-en-3beta-ol + FERROCYTOCHROME-B5 (rxn22237; gapfilling)
NADH + O2 + 4alpha-formyl,4beta,14alpha-dimethyl-9beta,19-cyclo-5alpha-ergost-24(241)-en-3beta-ol + FERRICYTOCHROME-B5 <=> H2O + NAD + 4alpha-carboxy-4beta,14alpha-dimethyl-9beta,19-cyclo-5alpha-ergost-24(241)-en-3beta-ol + FERROCYTOCHROME-B5 (rxn22238; gapfilling)
NAD + 4alpha-carboxy-4beta,14alpha-dimethyl-9beta,19-cyclo-5alpha-ergost-24(241)-en-3beta-ol => NADH + CO2 + 3H,19H-cyclopropa[9,10]cyclopenta[a]phenanthrene (rxn22239; gapfilling)
NADPH + H+ + 3H,19H-cyclopropa[9,10]cyclopenta[a]phenanthrene <=> NADP + Cycloeucalenol (rxn22240; gapfilling)
NADH + O2 + H+ + 24-Methylene lophenol + FERRICYTOCHROME-B5 <=> H2O + NAD + 4alpha-hydroxymethyl-ergosta-7,24(241)-dien-3beta-ol + FERROCYTOCHROME-B5 (rxn22241; gapfilling)
NADH + O2 + H+ + 4alpha-hydroxymethyl-ergosta-7,24(241)-dien-3beta-ol + FERRICYTOCHROME-B5 <=> 2 H2O + NAD + 4alpha-formyl-ergosta-7,24(241)-dien-3beta-ol + FERROCYTOCHROME-B5 (rxn22242; gapfilling)
NADH + O2 + 4alpha-formyl-ergosta-7,24(241)-dien-3beta-ol + FERRICYTOCHROME-B5 <=> H2O + NAD + 4alpha-carboxy-ergosta-7,24(241)-dien-3beta-ol + FERROCYTOCHROME-B5 (rxn22243; gapfilling)
NAD + 4alpha-carboxy-ergosta-7,24(241)-dien-3beta-ol => NADH + CO2 + episterone (rxn22244; gapfilling)
NADPH + H+ + episterone <=> NADP + Episterol (rxn22245; gapfilling)
NADH + O2 + H+ + 24-Ethylidene lophenol + FERRICYTOCHROME-B5 <=> H2O + NAD + 4alpha-hydroxymethyl-stigmasta-7,24(241)-dien-3beta-ol + FERROCYTOCHROME-B5 (rxn22246; gapfilling)
NADH + O2 + H+ + 4alpha-hydroxymethyl-stigmasta-7,24(241)-dien-3beta-ol + FERRICYTOCHROME-B5 <=> 2 H2O + NAD + 4alpha-formyl-stigmasta-7,24(241)-dien-3beta-ol + FERROCYTOCHROME-B5 (rxn22247; gapfilling)
NADH + O2 + 4alpha-formyl-stigmasta-7,24(241)-dien-3beta-ol + FERRICYTOCHROME-B5 <=> H2O + NAD + 4alpha-carboxy-stigmasta-7,24(241)-dien-3beta-ol + FERROCYTOCHROME-B5 (rxn22248; gapfilling)
NAD + 4alpha-carboxy-stigmasta-7,24(241)-dien-3beta-ol => NADH + CO2 + 5alpha-stigmasta-7,Z-24(28)-dien-3-one (rxn22249; gapfilling)
NADPH + H+ + 5alpha-stigmasta-7,Z-24(28)-dien-3-one <=> NADP + avenasterol (rxn22250; gapfilling)
Thiols <=> Perthiols (rxn22251; gapfilling)
DsrEFH-Complexes + Perthiols <=> DsrEFH-Persulfides + Thiols (rxn22252; gapfilling)
DsrC-sulfur-carrier-proteins + DsrEFH-Persulfides <=> DsrC-persulfides + DsrEFH-Complexes (rxn22253; gapfilling)

These steps belong to the pathway Other reactions. (part 22 of 37)